Target: RBFOX2
Organism: Homo sapiens
Identifier: O43251
Protein name: RNA binding protein fox-1 homolog 2

Regulation collected from pathway and interaction resources:
1. IKBKB (Inhibitor of nuclear factor kappa-B kinase subunit beta) activates RBFOX2 [SIGNOR; PMID 20686657]
2. MAPK1 (Mitogen-activated protein kinase 1) acts on RBFOX2 [SIGNOR, iPTMnet; PMID 22028470]
3. Signalling regulators without a cited paper, each activates RBFOX2: CDK5 [Wang]
4. Signalling regulators without a cited paper, each inhibits RBFOX2: HEY1 [Wang]
5. AR (Androgen receptor) regulates transcription of RBFOX2 [HTRIdb; PMID 20610535]
6. E2F4 (Transcription factor E2F4) regulates transcription of RBFOX2 [HTRIdb; PMID 17531812]
7. hsa-miR-320d targets the mRNA of RBFOX2 [miRTarBase; PMID 23418466]
8. Phosphorylation at Thr7 by MAPK1 [SIGNOR; PMID 22028470]
9. Binding partners, no direction known: ATN1 [HPRD, SPIKE; PMID 16713569]; ATXN1 [HPRD, HuRI, IntAct, Lit-BM-17, SPIKE; PMID 16713569, 23275563, 25416956]; BOLL [HuRI, IntAct; PMID 25416956, 31515488]; DAZAP2 [HINT, HPRD, HuRI, IntAct, SPIKE; PMID 33961781, 16189514, 25416956, 32296183, 16713569]; DMRTB1 [HINT, HPRD, SPIKE; PMID 30217970, 34133714, 16189514, 16713569]; ESR2 [HPRD, SPIKE; PMID 11875103]; HNRNPF [HuRI, IntAct; PMID 22365833, 25416956]; PCBP1 [HINT, HuRI; PMID 30217970]; QKI [HINT, HPRD, IntAct, Lit-BM-17, SPIKE; PMID 30217970, 33961781, 34133714, 16713569, 22365833, 26186194]; RBFOX1 [Lit-BM-17, SPIKE; PMID 16713569]; RBPMS [HINT, HPRD, HuRI, SPIKE; PMID 30217970, 33961781, 34133714, 16189514, 16713569]; RBPMS2 [HINT, HuRI, IntAct; PMID 33961781, 32296183]; RERE [HPRD, SPIKE; PMID 16713569]; RHOXF2 [HPRD, HuRI, SPIKE; PMID 16189514]; TOLLIP [SPIKE; PMID 20936779]

Intercellular roles and location: intracellular